EC 3.4.21.96: Lactocepin (BRENDA) (part 2 of 2)
Reaction: Endopeptidase activity with very broad specificity, although some subsite preferences have been noted, e.g. large hydrophobic residues in the P1 and P4 positions, and Pro in the P2 position. Best known for its action on caseins, although it has been shown to hydrolyse hemoglobin and oxidized insulin B chain

Protein in Enterococcus faecalis 2/28: studied in [Worsztynowicz 2019]
Substrates and products in Enterococcus faecalis 2/28: alpha-lactalbumin + H2O -> ? [Worsztynowicz 2019]; azocasein + H2O -> ? [Worsztynowicz 2019]; Bovine serum albumin + H2O -> ? [Worsztynowicz 2019]; casein + H2O -> ? [Worsztynowicz 2019]; no substrate: Leu-4-nitroanilide [Worsztynowicz 2019]

Protein in Lactobacillus helveticus Zuc2: from natural whey culture for Grana Padano cheese [Scolari 2006]
Substrates and products in Lactobacillus helveticus Zuc2: alphas1-Casein + H2O -> Fragments of alphas1-casein (specificity of the enzyme for the Arg22-Phe23 bond) [Scolari 2006]; alphas1-Casein fragment 1-23 + H2O -> Fragments of alphas1-casein fragment 1-23 (specificity of the enzyme for Lys3-His4 bond) [Scolari 2006]; beta-Casein + H2O -> Fragments of beta-casein [Scolari 2006]; kappa-casein + H2O -> fragments of kappa-casein (specificity of the enzyme for Phe105-Met106 bond) [Scolari 2006]

Protein in Treponema denticola: studied in [Capone 2008]
Variants in Treponema denticola: using isogenic Msp and PrtP protease complex mutant strains and wild-type strains. It is shown that human serum antibodies recognize Treponema denticola Msp and PrtP protease complex proteins [Capone 2008]
Molecular weight in Treponema denticola: 72000 Da (SDS-PAGE) [Capone 2008]
Names used in Treponema denticola: PrtP [Capone 2008]

Protein in Lactobacillus helveticus SBT11087: studied in [Miyamoto 2015]
Substrates and products in Lactobacillus helveticus SBT11087: alpha1-casein + H2O -> ? [Miyamoto 2015]; beta-casein + H2O -> ? [Miyamoto 2015]; N-succinyl-Ala-Ala-Pro-Phe-p-nitroanilide + H2O -> N-succinyl-Ala-Ala-Pro-Phe + 4-nitroaniline [Miyamoto 2015]

Protein in Lacticaseibacillus rhamnosus CGMCC11055: studied in [Guo 2016]
Substrates and products in Lacticaseibacillus rhamnosus CGMCC11055: alphas1-casein + H2O -> ? [Guo 2016]; beta-casein + H2O -> ? (preferred substrate) [Guo 2016]; proline is the preferred residue at the cleavage site. No substrate: kappa-casein [Guo 2016]

Protein in Lactococcus lactis subsp. lactis: studied in [Vukotic 2015]
Function in Lactococcus lactis subsp. lactis: physiological function (compared to wild-type, protease PrtP knockout mutants show higher bacteriocin activity that has lost its growth-medium dependence. Lack of PrtP stimulates lactococcin LcnB activity and interdependence of LcnB activity and casitone concentration is lost) [Vukotic 2015]
Names used in Lactococcus lactis subsp. lactis: PrtP [Vukotic 2015]

Protein in Lactococcus lactis s4: commercial cheese starter culture, group h lactocepin [Broadbent 2006]
Substrates and products in Lactococcus lactis s4: alphas1-Casein fragment 1-23 + H2O -> Fragments of alphas1-casein fragment 1-23 [Broadbent 2006]

References:
[Broadbent 2006] Broadbent, J.R.; Rodriguez, B.T.; Joseph, P.; Smith, E.A.; Steele, J.L. Conversion of Lactococcus lactis cell envelope proteinase specificity by partial allele exchange (2006), J. Appl. Microbiol., 100, 1307-1317.
[Scolari 2006] Scolari, G.; Vescovo, M.; Zacconi, C.; Vescovi, F. Extraction and partial characterization of proteolytic activities from the cell surface of Lactobacillus helveticus Zuc2 (2006), J. Dairy Sci., 89, 3800-3809.
[Capone 2008] Capone, R.; Wang, H.T.; Ning, Y.; Sweier, D.G.; Lopatin, D.E.; Fenno, J.C. Human serum antibodies recognize Treponema denticola Msp and PrtP protease complex proteins (2008), Oral Microbiol. Immunol., 23, 165-169.
[Vukotic 2015] Vukotic, G.; Mirkovic, N.; Jovcic, B.; Miljkovic, M.; Strahinic, I.; Fira, D.; Radulovic, Z.; Kojic, M. Proteinase PrtP impairs lactococcin LcnB activity in Lactococcus lactis BGMN1-501: new insights into bacteriocin regulation (2015), Front. Microbiol., 6, 92.
[Worsztynowicz 2019] Worsztynowicz, P.; Schmidt, A.O.; Bia?as, W.; Grajek, W. Identification and partial characterization of proteolytic activity of Enterococcus faecalis relevant to their application in dairy industry (2019), Acta Biochim. Pol., 66, 61-69 .
[Miyamoto 2015] Miyamoto, M.; Ueno, H.M.; Watanabe, M.; Tatsuma, Y.; Seto, Y.; Miyamoto, T.; Nakajima, H. Distinctive proteolytic activity of cell envelope proteinase of Lactobacillus helveticus isolated from airag, a traditional Mongolian fermented mares milk (2015), Int. J. Food Microbiol., 197, 65-71 .
[Guo 2016] Guo, T.; Ouyang, X.; Xin, Y.; Wang, Y.; Zhang, S.; Kong, J. Characterization of a new cell envelope proteinase PrtP from Lactobacillus rhamnosus CGMCC11055 (2016), J. Agric. Food Chem., 64, 6985-6992 .